phosphatidylglycerol degradation

1 reaction in ModelSEED biochemistry, ordered through shared intermediates.

1. phosphatidylglycerol phospholipase C activity (rxn21131): H2O + L-1-PHOSPHATIDYL-GLYCEROL <=> H+ + Glycerol-3-phosphate + 1,2-Diacyl-sn-glycerol

Classes: Fatty Acid and Lipid Degradation; Degradation/Utilization/Assimilation